Regulator: miR-130a
Type: microRNA
Organism: Homo sapiens
Identifier: URS000039E12D_9606

Targets:
miR-130a (microRNA) down-regulates the quantity of PPARG by post transcriptional regulation. PMID 24057258